Tolgabide (USAN/INN)
KEGG drug D06181

## Properties
* Formula: C18H18Cl2N2O2
* Exact mass: 364.0745
* Mol weight: 365.25

## Efficacy
* Antiepileptic

## Class
* Neuropsychiatric agent
* DG03199  Antiepileptic agent
* DG02037  GABA mimetic antiepileptic

## Classification
* Drug groups > Neuropsychiatric agent > DG03199  Antiepileptic agent > DG02037  GABA mimetic antiepileptic

## Comment
* Control of abnormal movements

## Cross-references
* CAS: 86914-11-6
* PubChem: 47207839
* LigandBox: D06181
* NIKKAJI: J33.156B
